MNXR190607: Adenine phosphoribosyltransferase

Reaction: 5-phospho-alpha-D-ribose 1-diphosphate + adenine = diphosphate + AMP
Mass and charge balanced.
Compounds:
- 5-phospho-alpha-D-ribose 1-diphosphate (MNXM1104453; chebi:58017), C5H8O14P3, charge -5, SMILES O=P([O-])([O-])OC[C@H]1O[C@H](OP(=O)([O-])OP(=O)([O-])[O-])[C@H](O)[C@@H]1O
- adenine (MNXM168; chebi:16708), C5H5N5, charge 0, SMILES NC1=C2N=CNC2=NC=N1
- diphosphate (MNXM11; chebi:33019), HO7P2, charge -3, SMILES [H]OP(=O)([O-])OP(=O)([O-])[O-]
- AMP (MNXM728294; chebi:456215), C10H12N5O7P, charge -2, SMILES NC1=NC=NC2=C1N=CN2[C@@H]1O[C@H](COP(=O)([O-])[O-])[C@@H](O)[C@H]1O
EC numbers: 2.4.2.7 (adenine phosphoribosyltransferase); 2.4.2.8 (hypoxanthine phosphoribosyltransferase)

The same reaction in each source database:
- BiGG ADPT (Adenine phosphoribosyltransferase): AMP C10H12N5O7P + Diphosphate = Adenine + 5-Phospho-alpha-D-ribose 1-diphosphate
- BiGG r0051 (AMP:pyrophosphate phosphoribosyltransferase Purine metabolism): Adenine + 5-Phospho-alpha-D-ribose 1-diphosphate = AMP C10H12N5O7P + Diphosphate
- KEGG R00190 (AMP:diphosphate phospho-D-ribosyltransferase): AMP + Diphosphate <=> Adenine + 5-Phospho-alpha-D-ribose 1-diphosphate
- MetaCyc ADENPRIBOSYLTRAN-RXN: AMP + diphosphate <= adenine + 5-phospho-alpha-D-ribose 1-diphosphate
- Rhea 16609: AMP + diphosphate = 5-phospho-alpha-D-ribose 1-diphosphate + adenine
- SABIO-RK 80: Diphosphate + AMP = Adenine + 5-Phospho-alpha-D-ribose 1-diphosphate
- ModelSEED rxn00139 (AMP:diphosphate phospho-D-ribosyltransferase; AMP pyrophosphorylase; AMP-pyrophosphate phosphoribosyltransferase; AMP:pyrophosphate phosphoribosyltransferase; APRT; R00190; adenine phosphoribosylpyrophosphate transferase; adenine phosphoribosyltransferase; adeninephosphoribosyltransferase; adenosine phosphoribosyltransferase; adenylate pyrophosphorylase; adenylic pyrophosphorylase; transphosphoribosidase): PPi + AMP + H+ = PRPP + Adenine
- ModelSEED rxn38024 (ADENPRIBOSYLTRAN-RXN.d; AMP pyrophosphorylase; AMP-pyrophosphate phosphoribosyltransferase; AMP:diphosphate phospho-D-ribosyltransferase; AMP:pyrophosphate phosphoribosyltransferase; APRT; adenine phosphoribosylpyrophosphate transferase; adenine phosphoribosyltransferase; adeninephosphoribosyltransferase; adenosine phosphoribosyltransferase; adenylate pyrophosphorylase; adenylic pyrophosphorylase; transphosphoribosidase): PPi + AMP + H+ = PRPP + Adenine
- VMH ADPT: Adenine + 5-Phospho-alpha-D-ribose 1-diphosphate => AMP + Diphosphate
- VMH r0051: AMP + Diphosphate => Adenine + 5-Phospho-alpha-D-ribose 1-diphosphate
